Precision Medicine: Determination of Ribavirin Urinary Metabolites in Relation to Drug Adverse Effects in HCV Patients
Precision Medicine: Determination of Ribavirin Urinary Metabolites in Relation to Drug Adverse Effects in HCV Patients. Ottavia Giampaoli, et al. Int J Mol Sci. 2022 Sep;23(17):10043. PMC9456413, F7

RBV metabolic pathway. Blue: extracellular compartment; red: intracellular compartment. ADA: adenosine deaminase; ADK: adenosine kinase; NMPK: nucleoside monophosphate kinase; NDPK: nucleoside diphosphate kinase.
